Organism: Homo sapiens
Source: CollecTRI2
Regulator class: transcription cofactor
Content: signed links from curated resources and from text mining of abstracts (ExTRI2); counts in brackets are statements of an increase or a decrease

Activated targets (9):
- PPARG (peroxisome proliferator activated receptor gamma): ExTRI2 (3 up, 0 down); PMID 31573688, 34018016
- PITX3 (paired like homeodomain 3): ExTRI2; PMID 27514757
- CGA (glycoprotein hormones, alpha polypeptide): ExTRI2; PMID 19228115
- BCL2 (BCL2 apoptosis regulator): ExTRI2; PMID 35350839
- SRF (serum response factor): ExTRI2; PMID 12234660
- ROBO2 (roundabout guidance receptor 2): ExTRI2; PMID 23136391
- ASCL1 (achaete-scute family bHLH transcription factor 1): ExTRI2, TRRUST, SIGNOR (9 up, 2 down); PMID 21573214, 26156403
- ADIPOQ (adiponectin, C1Q and collagen domain containing): ExTRI2; PMID 34018016
- NCOA1 (nuclear receptor coactivator 1): ExTRI2 (2 up, 0 down); PMID 34018016

Repressed targets (5):
- TP53 (tumor protein p53): ExTRI2; PMID 19995558
- HES1 (hes family bHLH transcription factor 1): TRRUST, SIGNOR (0 up, 4 down); PMID 21573214
- LATS1 (large tumor suppressor kinase 1): ExTRI2; PMID 30219064
- CFL1 (cofilin 1): ExTRI2; PMID 35350839
- YAP1 (Yes1 associated transcriptional regulator): ExTRI2; PMID 30219064

Targets with no sign in the literature, given a positive sign by the database's default rules (3):
- CRH (corticotropin releasing hormone): ExTRI2; PMID 29609111
- CRHR1 (corticotropin releasing hormone receptor 1): ExTRI2; PMID 29609111
- NKX2-1 (NK2 homeobox 1): ExTRI2; PMID 37532091

Regulator: LMO3 (LIM domain only 3)
